MNXR177845: cis,cis-delta19,31-C50:2-[acp] reductase

Reaction: a C52-alpha-meroacyl-[acp] = O-[S-(19Z,31Z-pentacontadienoylpantetheine)-4'-phosphoryl]-L-serine residue
Not balanced or not checked.
Compounds:
- a C52-alpha-meroacyl-[acp] (MNXM11011; metacycM:cis-cis-19-31-dicyclopropyl-C52-ACPs), C66H123N3O9PS*2, charge -1, SMILES [*]N[C@@H](COP(=O)([O-])OCC(C)(C)[C@@H](O)C(=O)NCCC(=O)NCCSC(=O)CCCCCCCCCCCCCCCCCC1CC1CCCCCCCCCCC1CC1CCCCCCCCCCCCCCCCCC)C([*])=O
- O-[S-(19Z,31Z-pentacontadienoylpantetheine)-4'-phosphoryl]-L-serine residue (MNXM11038; chebi:87915), C64H119N3O9PS*2, charge -1, SMILES [*]N[C@@H](COP(=O)([O-])OCC(C)(C)[C@@H](O)C(=O)NCCC(=O)NCCSC(=O)CCCCCCCCCCCCCCCCC/C=C\CCCCCCCCCC/C=C\CCCCCCCCCCCCCCCCCC)C([*])=O
EC numbers: 2.1.1.-

The same reaction in each source database:
- ModelSEED rxn26659 (cis,cis-delta19,31-C50:2-[acp] reductase; RXN1G-45.c): a cis,cis-delta19,31-C50:2-[acp] = a C52-alpha-meroacyl-[acp]
